# PurR - Bacillales

Organism: Bacillales
Source: RegPrecise 3
Regulator type: Transcription factor
Regulation mode: repressor
Genomes: Bacillus clausii KSM-K16 (26 genes); Oceanobacillus iheyensis HTE831 (22 genes); Bacillus subtilis subsp. subtilis str. 168 (24 genes); Bacillus cereus ATCC 14579 (21 genes); Geobacillus kaustophilus HTA426 (23 genes); Bacillus halodurans C-125 (25 genes); Bacillus licheniformis DSM 13 (27 genes); Bacillus pumilus SAFR-032 (26 genes); Paenibacillus sp. JDR-2 (7 genes); Bacillus amyloliquefaciens FZB42 (24 genes); Anoxybacillus flavithermus WK1 (19 genes)
Most common sites: AAACACGAACATTA-(16)-TATCGTTCGATAAT, AAATACGGATGAAA-(16)-AAATATTCGGTTAT, AATGCCGAAAACAA-(16)-TTTGGTTCGTTGTT, AAAAACGAACAATG-(16)-AAATGTTCGACTAT, AAAGCCGAAAGATC-(16)-GGTCTTTCGGCTTT, GATCATGTATATTA-(17)-TTTTGTTCTTTTAT

Regulated gene orthologs, most conserved first:
- purE (Phosphoribosylaminoimidazole carboxylase catalytic subunit (EC 4.1.1.21)): 11 of 11 genomes (ABC1024, OB0739, BSU06420, BC0323, GK0257, BH0623, BLi00693, BPUM_0596, Pjdr2_0860, RBAM_006840, Aflv_0228)
- purK (Phosphoribosylaminoimidazole carboxylase ATPase subunit (EC 4.1.1.21)): 11 of 11 genomes (ABC1025, OB0740, BSU06430, BC0324, GK0258, BH0624, BLi00694, BPUM_0597, Pjdr2_0861, RBAM_006850, Aflv_0229)
- purB (Adenylosuccinate lyase (EC 4.3.2.2)): 11 of 11 genomes (ABC1026, OB0741, BSU06440, BC0325, GK0259, BH0625, BLi00695, BPUM_0598, Pjdr2_0862, RBAM_006860, Aflv_0230)
- purC (Phosphoribosylaminoimidazole-succinocarboxamide synthase (EC 6.3.2.6)): 11 of 11 genomes (ABC1027, OB0742, BSU06450, BC0326, GK0260, BH0626, BLi00696, BPUM_0599, Pjdr2_0863, RBAM_006870, Aflv_0231)
- purA (Adenylosuccinate synthetase (EC 6.3.4.4)): 11 of 11 genomes (ABC4100, OB3453, BSU40420, BC5468, GK3475, BH4028, BLi04341, BPUM_3693, Pjdr2_6258, RBAM_037450, Aflv_2841)
- purR (Transcriptional repressor of the purine biosinthesis, PurR family): 10 of 11 genomes (ABC0075, OB0056, BSU00470, BC0051, GK0040, BH0062, BLi00060, BPUM_0031, Pjdr2_0032, RBAM_000560)
- purS (Phosphoribosylformylglycinamidine synthase, PurS subunit (EC 6.3.5.3)): 10 of 11 genomes (ABC1028, OB0743, BSU06460, BC0327, GK0261, BH0627, BLi00697, BPUM_0600, RBAM_006880, Aflv_0232)
- purQ (Phosphoribosylformylglycinamidine synthase, glutamine amidotransferase subunit (EC 6.3.5.3)): 10 of 11 genomes (ABC1029, OB0744, BSU06470, BC0328, GK0262, BH0628, BLi00698, BPUM_0601, RBAM_006890, Aflv_0233)
- purL (Phosphoribosylformylglycinamidine synthase, synthetase subunit (EC 6.3.5.3)): 10 of 11 genomes (ABC1030, OB0745, BSU06480, BC0329, GK0263, BH0629, BLi00699, BPUM_0602, RBAM_006900, Aflv_0234)
- purF (Amidophosphoribosyltransferase (EC 2.4.2.14)): 10 of 11 genomes (ABC1031, OB0746, BSU06490, BC0330, GK0264, BH0630, BLi00700, BPUM_0603, RBAM_006910, Aflv_0235)
- purN (Phosphoribosylglycinamide formyltransferase (EC 2.1.2.2)): 10 of 11 genomes (ABC1033, OB0748, BSU06510, BC0332, GK0266, BH0632, BLi00702, BPUM_0605, RBAM_006930, Aflv_0237)
- purH (IMP cyclohydrolase (EC 3.5.4.10) / Phosphoribosylaminoimidazolecarboxamide formyltransferase (EC 2.1.2.3)): 10 of 11 genomes (ABC1034, OB0749, BSU06520, BC0333, GK0267, BH0633, BLi00703, BPUM_0606, RBAM_006940, Aflv_0238)
- pbuG (Hypoxanthine/guanine permease PbuG): 10 of 11 genomes (ABC0959, OB0723, BSU06370, BC0297, GK0255, BH0608, BLi00688, BPUM_0592, RBAM_006790, Aflv_0226)
- yabJ (Translation initiation inhibitor, yjgF family): 9 of 11 genomes (ABC0076, BSU00480, BC0052, GK0041, BH0063, BLi00061, BPUM_0032, Pjdr2_0033, RBAM_000570)
- purM (Phosphoribosylformylglycinamidine cyclo-ligase (EC 6.3.3.1)): 9 of 11 genomes (ABC1032, OB0747, BC0331, GK0265, BH0631, BLi00701, BPUM_0604, RBAM_006920, Aflv_0236)
- purD (Phosphoribosylamine--glycine ligase (EC 6.3.4.13)): 9 of 11 genomes (ABC1035, OB0750, BSU06530, GK0268, BH0634, BLi00704, BPUM_0607, RBAM_006950, Aflv_0239)
- glyA (Serine hydroxymethyltransferase (EC 2.1.2.1)): 9 of 11 genomes (ABC3863, BSU36900, BC5316, GK3369, BH3765, BLi03935, BPUM_3335, RBAM_034060, Aflv_2713)
- xpt (Xanthine phosphoribosyltransferase (EC 2.4.2.22)): 7 of 11 genomes (ABC1443, BSU22070, BC1569, BH1514, BLi02348, BPUM_1944, RBAM_020260)
- gcvPA (Glycine dehydrogenase [decarboxylating] (glycine cleavage system P1 protein) (EC 1.4.4.2)): 7 of 11 genomes (ABC2494, OB1903, GK2424, BH2815, BLi02630, BPUM_2188, Aflv_0916)
- gcvPB (Glycine dehydrogenase [decarboxylating] (glycine cleavage system P2 protein) (EC 1.4.4.2)): 7 of 11 genomes (ABC2493, OB1902, GK2423, BH2814, BLi02629, BPUM_2187, Aflv_0917)
- nusB (Transcription termination factor): 7 of 11 genomes (BSU24320, BC4181, GK2397, BH2785, BLi02603, BPUM_2164, RBAM_022650)
- folD (Methylenetetrahydrofolate dehydrogenase (NADP+) (EC 1.5.1.5) / Methenyltetrahydrofolate cyclohydrolase (EC 3.5.4.9)): 7 of 11 genomes (BSU24310, BC4180, GK2396, BH2784, BLi02602, BPUM_2163, RBAM_022640)
- guaC (GMP reductase (EC 1.7.1.7)): 6 of 11 genomes (ABC3216, OB1310, BSU32130, BC5452, BLi01200, RBAM_029180)
- pbuX (Xanthine permease): 5 of 11 genomes (BSU22060, BC1570, BLi02347, BPUM_1943, RBAM_020250)
- gcvT (Aminomethyltransferase (glycine cleavage system T protein) (EC 2.1.2.10)): 4 of 11 genomes (ABC2495, BLi02631, BPUM_2189, Aflv_0915)
- pbuO (Xanthine/uracil/thiamine/ascorbate permease family protein): 4 of 11 genomes (BSU29990, BLi03152, BPUM_2646, RBAM_027090)
- steT (Serine/threonine exchanger SteT): 4 of 11 genomes (BSU12860, BLi01387, BPUM_1179, RBAM_012710)
- BH1513 (Xanthine permease): 1 of 11 genomes (BH1513)
- BH1470 (Uncharacterized FAD-dependent dehydrogenase): 1 of 11 genomes (BH1470)
- BH2816 (Aminomethyltransferase (glycine cleavage system T protein) (EC 2.1.2.10)): 1 of 11 genomes (BH2816)

Biological process: Purine metabolism
Effector: 5-phosphoribosyl 1-pyrophosphate
Regulator family: PurR
